PathWhiz reactions with no enzyme recorded

[40S ribosomal protein S6 (RPS6):Eukaryotic translation initiation factor 3 subunit A (EIF3A):40S Ribosomal Subunit] + Secondary Structure Unwinding => [Eukaryotic translation initiation factor 4E:EIF4G complex:EIF4A1+EIF4A2:Eukaryotic translation initiation factor 4B (EIF4B):Eukaryotic translation initiation factor 3 subunit A (EIF3A):40S Ribosomal Subunit]
[Eukaryotic translation initiation factor 4E:EIF4G complex:EIF4A1+EIF4A2:Eukaryotic translation initiation factor 4B (EIF4B):Eukaryotic translation initiation factor 3 subunit A (EIF3A):40S Ribosomal Subunit] + 60S Ribosomal Subunit + Elongation factors => Release of Initiation Factors + [40S Ribosomal Subunit:60S Ribosomal Subunit]
[Tumor necrosis factor ligand superfamily member 6:Tumor necrosis factor receptor superfamily member 6 (FAS):Fas associated factor 1:FAS-associated death domain protein:Death domain-associated protein 6:Caspase-10] => Dual specificity mitogen-activated protein kinase kinase 4 + Phosphate
Caspase-10 => Caspase-7
Tumor necrosis factor ligand superfamily member 6 + Tumor necrosis factor receptor superfamily member 6 (FAS) => FASL+FAS complex
FASL+FAS complex + FAS-associated death domain protein => FASL+FAS+FADD complex
FASL+FAS+FADD complex + Caspase-8 => [FASL+FAS+FADD complex:Caspase-8]
FASL+FAS+FADD complex + Caspase-10 => [FASL+FAS+FADD complex:Caspase-10]
[FASL+FAS+FADD complex:Caspase-8] + [FASL+FAS+FADD complex:Caspase-10] => via Death Receptors in the presence of ligand
Proto-oncogene Wnt-1 + Wnt inhibitory factor 1 (WIF1) + Dickkopf-related protein 1 (DKK1) => [Proto-oncogene Wnt-1:Frizzled receptor complex]
[Proto-oncogene Wnt-1:Frizzled receptor complex] + Segment polarity protein dishevelled homolog DVL-1 (DVL1) + p + CSNK1A1+CSNK1D+CSNK2A1 => Segment polarity protein dishevelled homolog DVL-1 + Phosphate (DVL1+P)
Protein naked cuticle homolog 1 (NKD1) => Segment polarity protein dishevelled homolog DVL-1 + Phosphate (DVL1+P)
Cytidine triphosphate + 1,2-Diacyl-sn-glycerol 3-phosphate => Pyrophosphate + a CDP-diacylglycerol 
Water + an L-1-phosphatidylglycerol-phosphate  => an L-1-phosphatidyl-glycerol  + Phosphate
Cytidine triphosphate + PA(16:0/16:0) => Pyrophosphate + CDP-DG1(00:0/00:0)
PGP(16:0/16:0) + Water => PG(16:0/16:0) + Phosphate
NADP => NADPH
NAD => 2'-O-Acetyl adenosine-5-diphosphoribose
NAD => ADP Ribose
Carbamic acid + Hydrogen => Ammonia + Carbon dioxide
Hydrogen Ion + Carbamic acid => Carbon dioxide + Ammonia
Segment polarity protein dishevelled homolog DVL-1 + Phosphate (DVL1+P) => PPP2CA
[Glycogen synthase kinase-3 beta (GSK3B):p] + AXIN1+APC+CTNNB1 Complex => [AXIN1+phosphate:APC+phosphate:CTNNB1+phosphate]
MAP3K7+TAB1 complex + p => Serine/threonine-protein kinase NLK
CTBP1+CREBBP+HNF1A+TLE1 complex => CTBP1+CREBBP+HNF1A+TLE1+CTNNB1+SMAD4 complex
Androsterone + Uridine diphosphate glucuronic acid => Androsterone glucuronide + Uridine 5'-diphosphate
2-Methoxyestrone + Uridine diphosphate glucuronic acid => 2-Methoxyestrone 3-glucuronide + Uridine 5'-diphosphate
Estrone + Uridine diphosphate glucuronic acid => Estrone glucuronide + Uridine 5'-diphosphate
Serine/threonine-protein kinase NLK + p => CTBP1+CREBBP+HNF1A+TLE1 complex
Histone deacetylase 1 (HDAC1) => CTBP1+CREBBP+HNF1A+TLE1 complex
CTBP1+CREBBP+HNF1A+TLE1 complex + CTBP1+CREBBP+HNF1A+TLE1+CTNNB1+SMAD4 complex => MYC+CCND1+PPARD complex
[AXIN1+phosphate:APC+phosphate:CTNNB1+phosphate] => AXIN1+phosphate + CTNNB1+phosphate
[AXIN1+phosphate:APC+phosphate:CTNNB1+phosphate] + CTNNB1+phosphate => 
 => CTNNB1+phosphate + Ub
CTNNB1+phosphate + Ub => Catenin beta-1 (CTNNB1) + Ub
PPP2CA + [AXIN1+phosphate:APC+phosphate:CTNNB1+phosphate] => AXIN1+phosphate + CTNNB1+phosphate
[AXIN1+phosphate:APC+phosphate:CTNNB1+phosphate] + CTNNB1+phosphate + F-box/WD repeat-containing protein 1A (BTRC) => [CTNNB1+phosphate:F-box/WD repeat-containing protein 1A (BTRC)]
[CTNNB1+phosphate:F-box/WD repeat-containing protein 1A (BTRC)] + Ub => CTNNB1+phosphate + Ub
WNT8A+WNT8B complex => Frizzled receptor complex + DKK1+LRP6 complex + DKK2+LRP6 complex
Frizzled receptor complex => Low-density lipoprotein receptor-related protein 6 (LRP6) + WNT8A+WNT8B complex
Plasma Cortisone => Cortisone
Cortisone => Cortisol
Cortisol => Plasma Cortisol
Cortisol + Glucocorticoid receptor => Glucocorticoid receptor (NR3C1)+Cortisol complex
Glucocorticoid receptor (NR3C1)+Cortisol complex => Lipoprotein lipase + Tumor necrosis factor + Adiponectin (ADIPOQ) + Resistin (RETN)
Corticosteroid 11-beta-dehydrogenase isozyme 1 => Adiponectin (ADIPOQ) + Corticosteroid 11-beta-dehydrogenase isozyme 1
Thiazolidinedione drugs => PPARG+RXR
PPARG+RXR => Corticosteroid 11-beta-dehydrogenase isozyme 1
Free Fatty Acids => Triglyceride Storage and Increased Visceral Fat
THBS1+CD36+FYN complex + Mitogen-activated protein kinase 14 => Caspase-3 + MAPK14+phosphate complex
Mitogen-activated protein kinase 14 + Caspase-3 => MAPK14+phosphate complex
MAPK14+phosphate complex + Transcription factor AP-1 + Proto-oncogene c-Fos => FOS,JUN Complex
Activation of Gene Expression => Apoptosis
Apoptosis => Angiogenesis
CD3 complex + TCR complex + T-cell surface glycoprotein CD3 zeta chain (CD247) => ITGAL+ITGB2 complex
Sonic hedgehog protein (SHH) => Protein patched homolog 1 (PTCH1)
? => Smoothened homolog (SMO)
Smoothened homolog (SMO) + Glycogen synthase kinase-3 beta (GSK3B) + PKA complex => Zinc finger protein GLI1 + Zinc finger protein GLI2 + Transcriptional activator GLI3
cAMP => PKA complex
Suppressor of fused homolog (SUFU) + DYRK1A+DYRK1B complex => Zinc finger protein GLI1
6-Pyruvoyltetrahydropterin => 7,8-dihydropterin
Malonyl-CoA => Fatty Acid
Pyruvic acid => NADPH + Hydrogen Ion
NADP => Pyruvic acid
L-Tryptophan => 5-Hydroxyindole
L-Tryptophan => 5-Hydroxy-L-tryptophan
Guanosine triphosphate => Cyclic GMP
3-Hydroxyanthranilic acid => Quinolinic acid
Quinolinic acid => NAD
3-Hydroxyanthranilic acid => Picolinic acid
 (2Z)-2-aminobut-2-enoate +  2-C-Methyl-D-erythritol-2,4-cyclodiphosphate =>  2-(2-methylpyridin-3-yl)ethanol
Glucosa + Adenosine triphosphate => Glucosa 6-fosfato + ADP-glucose
α-D-Glucose => Glucose 6-phosphate
α-D-Glucose => α-D-Glucose 1,6-bisphosphate
CD3 complex + TCR complex + T-cell surface glycoprotein CD3 zeta chain (CD247) => ?
Interleukin-2 receptor subunit alpha (IL2RA) + T-cell-specific surface glycoprotein CD28 => ?
? => TOB complex
TOB complex => TOB complex-SMAD4
TGFBR complex+phosphate+phosphate + TGFB complex => SMAD3-Phosphate complex
TOB complex-SMAD4 => [TOB complex-SMAD4:SMAD3-Phosphate complex]
[TOB complex-SMAD4:SMAD3-Phosphate complex] => Interleukin-2 (IL2) + Interleukin-4 + Interferon gamma
[TGFB complex:TGFBR complex+phosphate+phosphate] => SMAD3-Phosphate complex
SMAD3-Phosphate complex => [TOB complex-SMAD4:SMAD3-Phosphate complex]
4 cAMP <=> 
4 cAMP <=> 2 Protein kinase A regulatory subunit
GH-GHR complex => Lysophosphatidic acid receptor 4
Lysophosphatidic acid receptor 4 + PIP2 => PIP3
PIP3 => 3-phosphoinositide-dependent protein kinase 1
3-phosphoinositide-dependent protein kinase 1 + p + RAC-alpha serine/threonine-protein kinase with phosphorylation  <=> AKT1_phosphate-phosphate complex + PPP2CA
3-phosphoinositide-dependent protein kinase 1 + p + RAC-alpha serine/threonine-protein kinase <=> AKT1_phosphate-phosphate complex + PPP2CA
AKT1_phosphate-phosphate complex <=> AKT1-HSP90AA1 complex
AKT1_phosphate-phosphate complex <=> [AKT1_phosphate-phosphate complex:Heat shock protein HSP 90-alpha]
AKT1_phosphate-phosphate complex => CHUK-IKBKB-IKBKG-phosphate complex
AKT1_phosphate-phosphate complex + Forkhead box protein O3 (FOXO3) => [Forkhead box protein O3 (FOXO3)-phosphate:14-3-3 protein eta (YWHAH):Forkhead box protein O4 (FOXO4):Forkhead box protein O1]
AKT1_phosphate-phosphate complex + Forkhead box protein O3 (FOXO3) => [FOXO1-FOXO3-FOXO4-phosphate complex:14-3-3 protein eta (YWHAH)]
CHUK-IKBKB-IKBKG-phosphate complex => [NFKBIA with phsophate:NFKB1-RELA complex]
[NFKBIA with phsophate:NFKB1-RELA complex] => NFKBIA with phsophate + NFKB1-RELA complex
AKT1_phosphate-phosphate complex + Forkhead box protein O3 (FOXO3) => FOXO1-FOXO3-FOXO4-YWHAH with phosphate complex
AKT1_phosphate-phosphate complex + Caspase-9 => Caspase-9 (CASP9) with phosphate
Forkhead box protein O3 (FOXO3) => Tumor necrosis factor ligand superfamily member 6
AKT1_phosphate-phosphate complex + Bcl2-associated agonist of cell death => BAD with phosphate
araB => L-Ribulokinase
araA => L-arabinose isomerase
araD => L-ribulose 5-phosphate 4-epimerase